Pathway figure: Core molecular mechanism of non-apoptotic regulated cell death
Paper: The molecular machinery of regulated cell death. Daolin Tang, et al. Cell Res. 2019 May;29(5):347-364. PMC6796845, Fig. 3
Possible Homo sapiens genes, matched automatically to the figure's text: PARP1, CASP1, RHOA, CDC42, AIFM1, ACSL4, SLC7A11, GSDMD, RIPK3, LPCAT3, GPX4, ALOX15, NFE2L2, LAP, MLKL, MIF, IKBKB, KEAP1, PGAM5, CA9, RIPK1, TICAM1

Caption: Core molecular mechanism of non-apoptotic regulated cell death. a RIPK3-stimulated MLKL is necessary for membrane rupture formation in necroptosis. Upstream elicitors include DR, TLR, and viruses, which induce RIPK3 activation through RIPK1, TICAM1, and ZBP1, respectively. In addition, RIPK3 is activated by AR via an unknown adaptor protein or kinases. b Pyroptosis is mostly driven by GSDMD after cleavage of this protein by CASP1 and CASP11 in response to PAMPs and DAMPs, or cytosolic LPS. c Ferroptosis is a form of cell death that relies on the balance between iron accumulation-induced ROS production and the antioxidant system during lipid peroxidation. The ACSL4-LPCAT3-ALOX15 pathway mediates lipid peroxidation. In contrast, several antioxidant systems, especially system xc- that includes the core components SLC7A11, GPX4, and NFE2L2, inhibit this process. d Parthanatos is a PARP1-dependent form of cell death that relies on the AIFM1-MIF pathway. e Entotic cell death is a form of cellular cannibalism through the activation of entosis followed by the engulfing and killing of cells through LAP and the lysosomal degradation pathway. RHOA, ROCK, myosin, and CDC42 are required for entosis. f Netotic cell death is driven by NET release, which is regulated by NADPH oxidase-mediated ROS production and histone citrullination. g Lysosome-dependent cell death is mediated by releasing hydrolytic enzymes (cathepsins) or iron upon LMP. h Autophagy-dependent cell death is driven by the molecular machinery of autophagy. i Alkaliptosis is driven by intracellular alkalinization after IKBKB-NF-κB pathway-dependent downregulation of CA9. j Oxeiptosis is an oxygen radical-induced form of cell death driven by the activation of the KEAP1-PGAM5-AIFM1 pathway
